pyruvate fermentation to (R)-acetoin I

Organisms with evidence: Aeromonas hydrophila, Bacillus subtilis, Brevibacillus brevis S1, Corynebacterium glutamicum, Enterobacter aerogenes, Klebsiella pneumoniae, Lactobacillus brevis, Lactobacillus casei, Lactobacillus helveticus, Lactobacillus plantarum, Lactococcus lactis, Lactococcus lactis lactis bv. diacetylactis, Leuconostoc lactis, Leuconostoc mesenteroides cremoris, Oenococcus oeni, Pediococcus pentosaceus, Raoultella terrigena, Saccharomyces cerevisiae, Serratia marcescens
Source: MetaCyc

Reactions in order:
1. H+ + 2 pyruvate => (S)-2-acetolactate + CO2 (EC 2.2.1.6; ACETOLACTSYN-RXN)
   enzyme: acetolactate synthase [Escherichia coli], encoded by ilvM (b3769); cofactors: FAD, thiamine diphosphate; inhibited by sulfometuron methyl, glyoxylate; located in cytosol
   enzyme: (S)-2-acetolactate synthase [Ralstonia eutropha], encoded by ilvH (Q0KCU3) + ilvB (Q0KCU4); cofactors: FAD, thiamine diphosphate; inhibited by L-leucine, L-isoleucine, 3-methyl-2-oxobutanoate, (2R)-2,3-dihydroxy-3-methylbutanoate, L-valine
   enzyme: pyruvate:pyruvate acetaldehydetransferase (decarboxylating) [Methanococcus aeolicus], encoded by ilvB (O08353) + ilvN (O08354); cofactors: a flavin, thiamine diphosphate, Mg2+; inhibited by L-isoleucine (competitive), L-valine (competitive)
   enzyme: α-acetolactate synthase [Lactococcus lactis], encoded by als (Q7DAV2)
   enzyme: acetolactate synthase [Escherichia coli], encoded by ilvB (b3671) + ilvN (b3670); cofactors: FAD, thiamine diphosphate, Mg2+; inhibited by L-leucine, 2-oxobutanoate, L-valine; located in cytosol
   enzyme: acetolactate synthase [Escherichia coli], encoded by ilvI (b0077) + ilvH (b0078); cofactors: thiamine diphosphate, FAD, Mg2+; inhibited by L-isoleucine, L-valine, sulfometuron methyl, L-leucine; located in cytosol
   enzyme: acetolactate synthase [Klebsiella pneumoniae], encoded by budB (P27696); cofactors: thiamine diphosphate
   enzyme: acetolactate synthase [Escherichia coli], encoded by ilvG (b4488)
2. (S)-2-acetolactate + an oxidized unknown electron carrier + H+ => diacetyl + CO2 + a reduced unknown electron carrier (RXN-6081; spontaneous)
3. diacetyl + NADH + H+ => (R)-acetoin + NAD+ (EC 1.1.1.303; RXN-11036)
   enzyme: [(R)-acetoin forming]-diacetyl reductase [Saccharomyces cerevisiae], encoded by BDH1 (YAL060W)

Genes (9): ilvM, ilvH, ilvB, ilvN, als, ilvI, budB, ilvG, BDH1

Identifier: PWY-5938
Synonyms: D-acetoin biosynthesis I; pyruvic acid fermentation to (R)-acetoin I
Pathway class: Pyruvate Fermentation to Acetoin
Part of: superpathway of (R,R)-butanediol biosynthesis; superpathway of 2,3-butanediol biosynthesis
Linked pathways: pyruvate -> glycolysis; (R)-acetoin -> (R,R)-butanediol biosynthesis
Expected taxonomic range: Fungi; Bacteria
Key reactions: [(R)-acetoin forming]-diacetyl reductase
References: PMID 10647818, 8444801, 6298028, 5540507, 2040298, 10938079, 4350968, 8110297, 13211662, 11234948, 11577733, 11687934

Summary:
Many bacterial species can ferment pyruvate to acetoin and a 2,3-butanediol via (S)-2-acetolactate.

In lactic acid bacteria (LAB), pyruvate (which can be formed in large amounts from citrate) is converted into either lactate, by the enzymes L-lactate dehydrogenase or D-lactate dehydrogenase, or to (S)-2-acetolactate by the enzyme α-acetolactate synthase (α-ALS). The conversion of pyruvate to lactate requires NADH, so under conditions of low NADH, the majority of the pyruvate is converted to 2-acetolactate. The relative activities of α-ALS and α-ALD in specific strains determine the fluxes and concentrations of the different intermediates in these organisms.

2-acetolactate is an unstable intermediate. In the presence of oxygen it can undergo a spontaneous decarboxylation, producing diacetyl. Once diacetyl is formed, it can be converted to acetoin by the activity of the enzyme diacetyl reductase (also known as acetoin dehydrogenase).

Under anaerobic conditions 2-acetolactate is converted directly to acetoin by α-acetolactate decarboxylase (α-ALD) (see (R)-acetoin biosynthesis II).

(R)-acetoin is often converted to (R,R)-2,3-butanediol by the enzyme R-acetoin reductase (see (R,R)-butanediol biosynthesis).

There seems to be some confusion concerning the two enzyme activities acetoin reductase and diacetyl reductase. Initially, they were reported to be catalyzed by two different enzymes [PMID 13211662], and two different EC numbers were issued based on that observation (EC 1.1.1.4 and EC 1.1.1.5). However, later research indicated that at least in Enterobacter aerogenes both activities are catalyzed by the same enzyme, for which the name diacetyl(acetoin) reductase was suggested [PMID 5540507]. Subsequent work supported that finding [PMID 4350968, 2040298, 10647818]. As a matter of fact, the enzyme appears to have a much wider substrate range than orignally believed, and it has been suggested to rename it L-glycol dehydrogenase [PMID 2040298].

This pathway includes multiple decarboxylation reactions, generating CO2. This CO2 is the source of the "eyes", or holes that certain cheeses, such as Swiss cheese, develop during maturation.
